SULT1E1 (sulfotransferase family 1E, estrogen-preferring, member 1)
Signalling relations curated in SPIKE. Organism: Homo sapiens.

Interacts with: RIF1 (Y2H) [PMID 17145710]; LRIF1 (Y2H) [PMID 16169070]; EEF1A1 (IP) [PMID 16169070]; CCR5 (Y2H) [PMID 17145710]; NDST2 (Y2H) [PMID 16189514]; SETDB1 (IP) [PMID 16169070]; ERG28 (IP) [PMID 16169070]; UNC119 (IP) [PMID 16169070]; IGSF21 (Y2H) [PMID 16169070, 17145710]; ENOX1 (Y2H) [PMID 16189514]; COPS6 (IP) [PMID 16169070]; SULT2B1 (IP) [PMID 16189514]; TP53 (IP) [PMID 16169070, 16713569]